Target family: Leucine-rich repeat proteins
Class: protein

Members:
1. leucine rich repeat containing 32: LRRC32 (leucine rich repeat containing 32)